Organism: Homo sapiens

Steps in order:

(1) Binding of PIK3 regulatory alpha subunit to GRB2:GAB1
The Src homology 2 (SH2) domain of the phosphatidylinositol 3-kinase (PIK3) regulatory subunit (PIK3R1, i.e. PI3Kp85) binds to GAB1 in a phosphorylation-independent manner. GAB1 serves as a docking protein which recruits a number of downstream signalling proteins. PIK3R1 can bind to either GAB1 or phosphorylated GAB1.
Reaction: GRB2:GAB1 + PIK3R1 -> GRB2:GAB1:PIK3R1
Compartment: cytosol
Where:
  GRB2:GAB1 = complex of GAB1, GRB2-1
  GRB2:GAB1:PIK3R1 = complex of GRB2:GAB1, PIK3R1
References, PMID: 11606067
Follows, from another pathway: Binding of GRB2 to GAB1
Next: step 5, step 2
Leads on, in another pathway, to: Activated FGFR3:p-FRS2 binds GRB2:GAB1:PIK3R1; Activated FGFR3:p-FRS2:p-PPTN11 binds GRB2:GAB1:PI3KR1; Activated FGFR1:p-FRS2 binds GRB2:GAB1:PIK3R1; Activated FGFR2:p-FRS2 binds GRB2:GAB1:PIK3R1; Activated FGFR2:p-FRS2:p-PPTN11 binds GRB2:GAB1:PI3KR1; Activated FGFR1:p-FRS2:p-PPTN11 binds GRB2:GAB1:PI3KR1

(2) Activated FGFR4:p-FRS2 binds GRB2:GAB1:PIK3R1
The direct GRB2-binding sites of FRS2 have a major role in activation of the PI3K pathway.
Reaction: GRB2:GAB1:PIK3R1 [cytosol] + Activated FGFR4:p-FRS2 [plasma membrane] -> Activated FGFR4:p-FRS2:GRB2:GAB1:PIK3R1 [plasma membrane]
Where:
  Activated FGFR4:p-FRS2 = complex of p-6Y-FRS2(1-508), Activated FGFR4
  p-6Y-FRS2(1-508): with O4'-phospho-L-tyrosine at 436, O4'-phospho-L-tyrosine at 196, O4'-phospho-L-tyrosine at 306, O4'-phospho-L-tyrosine at 349, O4'-phospho-L-tyrosine at 392, O4'-phospho-L-tyrosine at 471
  Activated FGFR4 = any of Activated FGFR4 homodimer, Activated FGFR4 bound to FGF19:BetaKlotho
  Activated FGFR4 homodimer = complex of 2 FGFR4-binding FGFs, 2 p-5Y-FGFR4, HS
  FGFR4-binding FGFs = any of FGF1, FGF2(143-288), FGF4, FGF6, FGF8-1, FGF9, FGF16, FGF17-1, FGF18, FGF19, FGF20, GalNAc-T178-FGF23(25-251)
  GalNAc-T178-FGF23(25-251): with O-(N-acetylamino)galactosyl-L-threonine at 178
  p-5Y-FGFR4: with O4'-phospho-L-tyrosine at 643, O4'-phospho-L-tyrosine at 642, O4'-phospho-L-tyrosine at 719, O4'-phospho-L-tyrosine at 754, O4'-phospho-L-tyrosine at 764
  HS = heparan sulfate
  Activated FGFR4 bound to FGF19:BetaKlotho = complex of 2 KLB, 2 FGF19, 2 p-5Y-FGFR4
  Activated FGFR4:p-FRS2:GRB2:GAB1:PIK3R1 = complex of GRB2:GAB1:PIK3R1, Activated FGFR4:p-FRS2
References, PMID: 11353842, 14534538, 9632781, 9182757
Follows, from another pathway: Activated FGFR4 phosphorylates FRS2
Next: step 3

(3) Activated FGFR4:p-FRS2:GRB2:GAB1:PI3KR1 binds PIK3CA
The Src homology 2 (SH2) domain of the phosphatidylinositol 3-kinase (PIK3) regulatory subunit (PIK3R1, i.e. PI3Kp85) binds to GAB1 in a phosphorylation-independent manner. GAB1 serves as a docking protein which recruits a number of downstream signalling proteins. PIK3R1 can bind to either GAB1 or phosphorylated GAB1(Rodrigues et al. 2000, Onishi-Haraikawa et al. 2001). In unstimulated cells, PI3K class IA exists as an inactive heterodimer of a p85 regulatory subunit (encoded by PIK3R1, PIK3R2 or PIK3R3) and a p110 catalytic subunit (encoded by PIK3CA, PIK3CB or PIK3CD). Binding of the iSH2 domain of the p85 regulatory subunit to the ABD and C2 domains of the p110 catalytic subunit both stabilizes p110 and inhibits its catalytic activity. This inhibition is relieved when the SH2 domains of p85 bind phosphorylated tyrosines on activated RTKs or their adaptor proteins. Binding to membrane-associated receptors brings activated PI3K in proximity to its membrane-localized substrate, PIP2 (Mandelker et al. 2009, Burke et al. 2011).
Reaction: Activated FGFR4:p-FRS2:GRB2:GAB1:PIK3R1 [plasma membrane] + PIK3CA [cytosol] -> Activated FGFR4:p-FRS2:GRB2:GAB1:PI3K [plasma membrane]
Where:
  Activated FGFR4:p-FRS2:GRB2:GAB1:PI3K = complex of Activated FGFR4:p-FRS2:GRB2:GAB1:PIK3R1, PIK3CA
References, PMID: 11353842, 15863030, 10648629, 19805105, 21827948, 11606067
Next: step 4
Leads on, in another pathway, to: PI3K phosphorylates PIP2 to PIP3

(4) FGFR4-associated PI3K phosphorylates PIP2 to PIP3
Once recruited to the membrane, PI3K catalyzes the phosphorylation of PI(4,5)P2 to PI(3,4,5)P3.
Reaction: PIP2 [plasma membrane] + ATP [cytosol] -> PIP3 [plasma membrane] + ADP [cytosol]
Catalyst: Activated FGFR4:p-FRS2:GRB2:GAB1:PI3K [plasma membrane], 1-phosphatidylinositol-4,5-bisphosphate 3-kinase activity (EC 2.7.1.153)
Where:
  PIP2 = 1-phosphatidyl-1D-myo-inositol 4,5-bisphosphate(5-)
  PIP3 = 1-phosphatidyl-1D-myo-inositol 3,4,5-trisphosphate(7-)
References, PMID: 11353842

(5) Activated FGFR4:p-FRS2:p-PPTN11 binds GRB2:GAB1:PI3KR1
p-PPTN11 recruits GRB2-GAB1 to the activated receptor.
Reaction: GRB2:GAB1:PIK3R1 [cytosol] + Activated FGFR4:p-FRS2:p-PTPN11 [plasma membrane] -> Activated FGFR4:p-FRS2:p-PTPN11:GRB2:GAB1:PIK3R1 [plasma membrane]
Where:
  Activated FGFR4:p-FRS2:p-PTPN11 = complex of Activated FGFR4:p-FRS2, p-Y542,Y580-PTPN11
  p-Y542,Y580-PTPN11: with O4'-phospho-L-tyrosine at 542, O4'-phospho-L-tyrosine at 580
  Activated FGFR4:p-FRS2:p-PTPN11:GRB2:GAB1:PIK3R1 = complex of GRB2:GAB1:PIK3R1, Activated FGFR4:p-FRS2:p-PTPN11
References, PMID: 11353842, 9299490, 9045692, 9632781
Follows, from another pathway: Activated FGFR4 phosphorylates PPTN11
Next: step 6

(6) Activated FGFR4:p-FRS2:p-PPTN11:GRB2:GAB1:PIK3R1binds PIK3CA
The Src homology 2 (SH2) domain of the phosphatidylinositol 3-kinase (PIK3) regulatory subunit (PIK3R1, i.e. PI3Kp85) binds to GAB1 in a phosphorylation-independent manner. GAB1 serves as a docking protein which recruits a number of downstream signalling proteins. PIK3R1 can bind to either GAB1 or phosphorylated GAB1(Rodrigues et al. 2000, Onishi-Haraikawa et al. 2001). In unstimulated cells, PI3K class IA exists as an inactive heterodimer of a p85 regulatory subunit (encoded by PIK3R1, PIK3R2 or PIK3R3) and a p110 catalytic subunit (encoded by PIK3CA, PIK3CB or PIK3CD). Binding of the iSH2 domain of the p85 regulatory subunit to the ABD and C2 domains of the p110 catalytic subunit both stabilizes p110 and inhibits its catalytic activity. This inhibition is relieved when the SH2 domains of p85 bind phosphorylated tyrosines on activated RTKs or their adaptor proteins. Binding to membrane-associated receptors brings activated PI3K in proximity to its membrane-localized substrate, PIP2 (Mandelker et al. 2009, Burke et al. 2011).
Reaction: Activated FGFR4:p-FRS2:p-PTPN11:GRB2:GAB1:PIK3R1 [plasma membrane] + PIK3CA [cytosol] -> Activated FGFR4:p-FRS2:p-PTPN11:GRB2:GAB1:PI3K [plasma membrane]
Where:
  Activated FGFR4:p-FRS2:p-PTPN11:GRB2:GAB1:PI3K = complex of Activated FGFR4:p-FRS2:p-PTPN11:GRB2:GAB1:PIK3R1, PIK3CA
References, PMID: 11353842, 15863030, 10648629, 19805105, 21827948, 11606067
Next: step 7
Leads on, in another pathway, to: PI3K phosphorylates PIP2 to PIP3

(7) FGFR4- and PTPN11-associated PI3K phosphorylates PIP2 to PIP3
Once recruited to the activated receptor, PI3K phosphorylates PIP2 to PIP3, leading to activation of AKT signaling. PI3K signaling has been demonstrated in ZMYM2-, FOP- and BCR-FGFR1 fusions (Chen, 2004; Demiroglu, 2001; Guasch, 2001), as well as downstream of a number of other FGFR mutants (see for instance, Byron, 2008; Kunii, 2008; Agazie, 2003; Takeda, 2007).
Reaction: PIP2 [plasma membrane] + ATP [cytosol] -> PIP3 [plasma membrane] + ADP [cytosol]
Catalyst: Activated FGFR4:p-FRS2:p-PTPN11:GRB2:GAB1:PI3K [plasma membrane], 1-phosphatidylinositol-4,5-bisphosphate 3-kinase activity (EC 2.7.1.153)
References, PMID: 11353842, 15863030

Members (20): FGF1, FGF16, FGF17, FGF18, FGF19, FGF2, FGF20, FGF23, FGF4, FGF6, FGF8, FGF9, FGFR4, FRS2, GAB1, GRB2, KLB, PIK3CA, PIK3R1, PTPN11

Name of the pathway: PI-3K cascade:FGFR4
Reactome R-HSA-5654720

Part of: Downstream signaling of activated FGFR4

The ability of growth factors to protect from apoptosis is primarily due to the activation of the AKT survival pathway. P-I-3-kinase dependent activation of PDK leads to the activation of AKT which in turn affects the activity or expression of pro-apoptotic factors, which contribute to protection from apoptosis. AKT activation also blocks the activity of GSK-3b which could lead to additional antiapoptotic signals.
References, PMID: 15863030, 12089343, 11057895, 10918587, 12558974